Automatic matches of the figure's words to Drosophila melanogaster gene names (unchecked): Ost, man, Gal, Galphai, A3, a6

Caption: N-linked glycosylation pathway. Biosynthesis of the N-linked precursor glycan begins on the cytoplasmic face of the ER where a GlcNAc residue is added in a pyrophosphate linkage to dolichol, an isoprenoid lipid. The GlcNAc-P-P-Dol is extended to form Man5GlcNAc2-P-P-Dol which is then flipped so that the glycan moiety is within the lumen of the ER. Further extension produces a Glc3Man9GlcNAc2-P-P-Dol that is a substrate for the oligosaccharyltransferase (OST) complex, which transfers the precursor glycan en bloc to a nascent polypeptide. This figure depicts the glycosylation of a glycoprotein (brown) with 3 N-linked glycosylation sites (labeled 1, 2, and 3). Once transfered to protein, the glycan precursor is trimmed of its Glc residues during folding as part of the calnexin/calreticulin quality control cycle. CDG Type I mutations affect the biosynthesis of the precursor glycan, its transfer to protein, and early trimming steps. Once successfully folded, glycoproteins bearing high-Man glycans are transported to the Golgi apparatus where Man trimming occurs. In the early cis Golgi, high-Man glycans can be trimmed to Man5GlcNAc2 by complete removal of Man residues on the α3 arm and partial removal of Man residues on the α6 arm. In the medial Golgi, the first committed step toward production of a complex glycan is taken; GlcNAcT1 adds a GlcNAc to the α3 Man residue to form a hybrid type glycan (site 1 retains this structure). The GlcNAc-extended Man5GlcNAc2 glycan can be core fucosylated by the addition of a Fuc residue to the internal GlcNAc (site 2). In Drosophila and other arthropods, a second Fuc residue can be added (site 3). Additional Man trimming by Golgi mannosidases provide substrates for branching in the medial and trans Golgi (site 2). Subsequent extention with Gal and capping with sialic acid (shown here, as N-acetylneuraminic acid, NeuAc) completes the maturation of complex N-linked glycans. Hybrid glycans can also be extended on the α3 arm (site 1). The abundance of hybrid and complex glycans is reduced in Drosophila compared to vertebrate species due to the presence of an hexosaminidase that removes the GlcNAc added by GlcNAcT1, thereby blocking additional branching/extension and producing a paucimanose glycan (site 3). CDG Type II mutations impact the availability of substrates and the activity of enzymes that process N-glycans in the Golgi apparatus. Graphical representation of monosaccharide residues and glycan structures is consistent with the Symbol Nomenclature For Glycans (SNFG), which has been broadly adopted by the glycobiology community ().
Paper: Modeling Congenital Disorders of N-Linked Glycoprotein Glycosylation in Drosophila melanogaster. Anna Frappaolo, et al. Front Genet. 2018;9:436. PMC6176275, F1
Pathway figure: N-linked glycosylation pathway
